# idnDOTR

Organism: Escherichia coli K-12 MG1655
Source: RegulonDB 14.5
Location: 4490141-4494406, reverse strand
Promoter sequences: the transcription start is the capital letter

Genes in order:
1. idnD (b4267): L-idonate 5-dehydrogenase
2. idnO (b4266): 5-keto-D-gluconate 5-reductase
3. idnT (b4265): L-idonate/5-ketogluconate/gluconate transporter
4. idnR (b4264): DNA-binding transcriptional dual regulator IdnR

Transcription units:
- idnD, idnO, idnT, idnR, from promoter idnDp, start -29 from idnD, sequence caattttctgacgtgatcttcatcacaaataatgacagttaaaaccgcttaaatgcttccGaggtgtctacctgaccagtg; activated by CRP-cyclic-AMP, IdnR-5-dehydro-D-gluconate; repressed by GntR. Strong evidence, PMID 14973046.
- idnR, from promoter idnRp (sigma70), start -43 from idnR, sequence gctgggcgtgttagccattaacgccgtattgcactgaaagaataaaatattgtgatgtagTttcgggggaagattgaagat. Strong evidence, PMID 12618441, 14973046.
